Organism: Homo sapiens

Ligands in cell-cell communication lists:
- GNAS (Protein ALEX): listed by Baccin 2019 (via LIANA), CellTalkDB, Cellinker (via LIANA), EMBRACE (via LIANA), LIANA consensus, LRdb, NicheNet v2, OmniPath ligrecextra, Ramilowski 2015, iTALK; literature supported; PMID 11916537, 37327704, 35714614
- TPH1 (Tryptophan 5-hydroxylase 1): listed by CellTalkDB, HPMR (via LIANA), LIANA consensus, LRdb, NicheNet v1, NicheNet v2, OmniPath ligrecextra, iTALK; stimulation; PMID 32196115, 10953292
- SNX14 (Sorting nexin-14): listed by Cellinker (via LIANA), LIANA consensus, NicheNet v2
- DDC (Aromatic-L-amino-acid decarboxylase): listed by OmniPath ligrecextra, Pavlicev 2017
- Serotonin: listed by MEBOCOST, MetaLinksDB; metabolite receptor; metabolite activation; metabolite binding; score 987; PMID 18256283
- (-)-Morphine: listed by MetaLinksDB; metabolite binding; score 382
- 2-Arachidonyl Glycerol ether: listed by MetaLinksDB; metabolite binding; score 205
- 5-HT (made or released through TPH1+SLC18A1): listed by CellPhoneDB v5; Signaling by Serotonin; ligand-receptor
- 5-HT (made or released through TPH1+SLC18A2): listed by CellPhoneDB v5; Signaling by Serotonin; ligand-receptor
- 5-HT (made or released through TPH1+SLC6A4): listed by CellPhoneDB v5; Signaling by Serotonin; ligand-receptor
- 5-HT (made or released through TPH2+SLC18A1): listed by CellPhoneDB v5; Signaling by Serotonin; ligand-receptor
- 5-HT (made or released through TPH2+SLC18A2): listed by CellPhoneDB v5; Signaling by Serotonin; ligand-receptor
- 5-HT (made or released through TPH2+SLC6A4): listed by CellPhoneDB v5; Signaling by Serotonin; ligand-receptor
- 5-HT-DOPA (made or released through DDC): listed by CellChatDB v2; SerotoninDopamin signalling; non-protein signaling
- 5HT (made or released through TPH1+TPH2+DDC+SLC18A1+SLC18A2): listed by NeuronChatDB; Neurotransmitter
- ADCYAP1 (Pituitary adenylate cyclase-activating polypeptide): listed by NicheNet v1; predicted
- ADM (Pro-adrenomedullin): listed by NicheNet v1; predicted
- ADM2 (Protein ADM2): listed by NicheNet v1; predicted
- AVP (Vasopressin-neurophysin 2-copeptin): listed by NicheNet v1; predicted
- Acetaldehyde: listed by MetaLinksDB; metabolite binding; score 322
- Adenosine: listed by MetaLinksDB; metabolite binding; score 921
- Alfentanil: listed by MetaLinksDB; metabolite binding; score 273
- Amitriptyline: listed by MetaLinksDB; metabolite binding; score 948; metabolite inhibition
- Amoxapine: listed by MetaLinksDB; metabolite binding; score 958; metabolite inhibition
- Amphetamine: listed by MetaLinksDB; metabolite binding; score 420
- Anandamide: listed by MetaLinksDB; metabolite binding; score 211
- CALCA (Calcitonin gene-related peptide 1): listed by NicheNet v1; predicted
- CALCB (Calcitonin gene-related peptide 2): listed by NicheNet v1; predicted
- CGA (Glycoprotein hormones alpha chain): listed by NicheNet v1; predicted
- CRH (Corticotropin-releasing hormone): listed by NicheNet v1; predicted
- Carvedilol: listed by MetaLinksDB; metabolite binding; score 397
- Chlorpromazine: listed by MetaLinksDB; metabolite binding; score 971
- Ciprofloxacin: listed by MetaLinksDB; metabolite binding; score 282
- Clenbuterol: listed by MetaLinksDB; metabolite binding; score 276
- Cyclohexylamine: listed by MetaLinksDB; metabolite binding; score 307
- Cycloseychellene: listed by MetaLinksDB; metabolite binding; score 295
- D-Mannose: listed by MetaLinksDB; metabolite binding; score 322
- Desipramine: listed by MetaLinksDB; metabolite binding; score 346
- Dopamine: listed by MetaLinksDB; metabolite activation; metabolite binding; score 951
- Doxepin: listed by MetaLinksDB; metabolite binding; score 800
- FSHB (Follitropin subunit beta): listed by NicheNet v1; predicted
- GCG (Pro-glucagon): listed by NicheNet v1; predicted
- GHRH (Somatoliberin): listed by NicheNet v1; predicted
- GIP (Gastric inhibitory polypeptide): listed by NicheNet v1; predicted
- Glycine: listed by MetaLinksDB; metabolite binding; score 283
- Histamine: listed by MetaLinksDB; metabolite binding; score 965; metabolite activation
- IAPP (Islet amyloid polypeptide): listed by NicheNet v1; predicted
- INSL3 (Insulin-like 3): listed by NicheNet v1; predicted
- LHB (Lutropin subunit beta): listed by NicheNet v1; predicted
- Maprotiline: listed by MetaLinksDB; metabolite binding; score 504
- NPS (Neuropeptide S): listed by NicheNet v1; predicted
- Norepinephrine: listed by MetaLinksDB; metabolite binding; score 933
- Nortriptyline: listed by MetaLinksDB; metabolite binding; score 926
- Orphenadrine: listed by MetaLinksDB; metabolite binding; score 229
- Oxymetazoline: listed by MetaLinksDB; metabolite binding; score 385
- PA(16:0/16:0): listed by MetaLinksDB; metabolite binding; score 322
- PE(16:0/16:0): listed by MetaLinksDB; metabolite binding; score 322
- POMC (Pro-opiomelanocortin): listed by NicheNet v1; predicted
- PTH (Parathyroid hormone): listed by NicheNet v1; predicted
- PTH2 (Tuberoinfundibular peptide of 39 residues): listed by NicheNet v1; predicted
- PTHLH (Parathyroid hormone-related protein): listed by NicheNet v1; predicted
- Palmitic acid: listed by MetaLinksDB; metabolite binding; score 467; metabolite activation
- Polyoxyethylene 40 monostearate: listed by MetaLinksDB; metabolite binding; score 287
- Prazosin: listed by MetaLinksDB; metabolite binding; score 366
- Prostaglandin E1: listed by MetaLinksDB; metabolite binding; score 271
- Prostaglandin E2: listed by MetaLinksDB; metabolite binding; score 928
- RLN1 (Prorelaxin H1): listed by NicheNet v1; predicted
- RLN2 (Prorelaxin H2): listed by NicheNet v1; predicted
- RLN3 (Relaxin-3): listed by NicheNet v1; predicted
- Retinal: listed by MetaLinksDB; metabolite binding; score 322
- SCT (Secretin): listed by NicheNet v1; predicted
- SLC18A1+TPH1: listed by OmniPath ligrecextra; PMID 23328530
- SLC18A1+TPH2: listed by OmniPath ligrecextra; PMID 23328530
- SLC18A2+TPH1: listed by OmniPath ligrecextra; PMID 23328530
- SLC18A2+TPH2: listed by OmniPath ligrecextra; PMID 23328530
- SLC6A4+TPH1: listed by OmniPath ligrecextra; PMID 23328530
- SLC6A4+TPH2: listed by OmniPath ligrecextra; PMID 23328530
- SerotoninDopamin (made or released through DDC): listed by CellPhoneDB v5; Signaling by Serotonin/Dopamine; ligand-receptor
- TPH1+SLC18A1: listed by CellChatDB v2; 5-HT signalling; non-protein signaling; PMID 23328530
- TPH1+SLC18A2: listed by CellChatDB v2; 5-HT signalling; non-protein signaling; PMID 23328530
- TPH1+SLC6A4: listed by CellChatDB v2; 5-HT signalling; non-protein signaling; PMID 23328530
- TPH2+SLC18A1: listed by CellChatDB v2; 5-HT signalling; non-protein signaling; PMID 23328530
- TPH2+SLC18A2: listed by CellChatDB v2; 5-HT signalling; non-protein signaling; PMID 23328530
- TPH2+SLC6A4: listed by CellChatDB v2; 5-HT signalling; non-protein signaling; PMID 23328530
- TSHB (Thyrotropin subunit beta): listed by NicheNet v1; predicted
- Tamsulosin: listed by MetaLinksDB; metabolite binding; score 325
- Thioproperazine: listed by MetaLinksDB; metabolite binding; score 275
- Thymidine: listed by MetaLinksDB; metabolite binding; score 205
- Trazodone: listed by MetaLinksDB; metabolite binding; score 209
- Trehalose: listed by MetaLinksDB; metabolite binding; score 322
- VIP (VIP peptides): listed by NicheNet v1; predicted
- Valsartan: listed by MetaLinksDB; metabolite binding; score 417; metabolite activation
- beta-Ionone: listed by MetaLinksDB; metabolite binding; score 322

Receptor: HTR6
Protein name: 5-hydroxytryptamine receptor 6